Ifi30 (MGI:MGI:2137648)
Organism: Mus musculus
Type: Gene Ontology causal activity model

Annotated activities:
- Ifi30 has disulfide oxidoreductase activity [PMID 11701933]
- Ifi30 acts causally upstream of or within antigen processing and presentation of exogenous peptide antigen via MHC class II [PMID 11701933]
- Ifi30 acts causally upstream of or within negative regulation of fibroblast proliferation [PMID 18218638]
- Ifi30 acts causally upstream of or within protein stabilization [PMID 18218638]
Other statements:
- Ifi30 (located in lysosome) [PMID 11701933]